LPS lipid A biosynthesis in Streptococcus pyogenes serotype M49 (strain NZ131)

Class: Bacterial outer membrane biogenesis

Member: Bifunctional protein GlmU, gene glmU (Spy49_0375), UniProt B5XK49, EC 2.7.7.23, 2.3.1.157
  alpha-D-glucosamine 1-phosphate + acetyl-CoA = N-acetyl-alpha-D-glucosamine 1-phosphate + CoA + H(+) [RHEA:13725]
  N-acetyl-alpha-D-glucosamine 1-phosphate + UTP + H(+) = UDP-N-acetyl-alpha-D-glucosamine + diphosphate [RHEA:13509]
  Cofactors: Mg(2+)
  Location: Cytoplasm
  Evidence for the pathway: by sequence model
